6-Methylmercaptopurine
KEGG compound C16614
Also called: Thiopurine S-methylether

## Properties
Formula: C6H6N4S
Exact mass: 166.0313
Mol weight: 166.21

## Reactions
S-Adenosyl-L-methionine + Thiopurine <=> S-Adenosyl-L-homocysteine + 6-Methylmercaptopurine (R03701, EC 2.1.1.67)
6-Mercaptopurine + S-Adenosyl-L-methionine <=> 6-Methylmercaptopurine + S-Adenosyl-L-homocysteine (R08236, EC 2.1.1.67)
6-Methylmercaptopurine + 5-Phospho-alpha-D-ribose 1-diphosphate <=> 6-Methylthiopurine 5'-monophosphate ribonucleotide + Diphosphate (R08238, EC 2.4.2.8)

## Pathways
Drug metabolism - other enzymes (map00983)

## Cross-references
CAS: 50-66-8
PubChem: 51090940
ChEBI: 28279
PDB-CCD: XQG[PDBj]
J-GLOBAL: J79.423F
